Pathway figure: New insights into progesterone receptor signaling in the endometrium required for embryo implantation
Paper: New insights into progesterone receptor signaling in the endometrium required for embryo implantation. Francesco J. DeMayo, et al. J Mol Endocrinol. ;65(1):T1-T14. PMC7261627, F2
Candidate Homo sapiens genes, from OCR of the figure and alias matching: EGFR, BMP2, PGR, SOX17, WNT4, SMO, GATA2, HAND2, WNK1, FOXO1, MUC1

Caption: A propensity for complexity: molecular signaling required for progesterone-dependent uterine receptivity and decidualization. (A) The progesterone-PGR-IHH-COUP-TFII signaling pathway, which spans the epithelial and stromal cellular compartments of the endometrium, controls ESR1 activity in the endometrial epithelium. Such ESR1 control is required for epithelial differentiation and development of the receptive endometrium for embryo implantation. For clarity, other signals (i.e. Msx 1 and 2), which are important for uterine receptivity, are not be included in this schematic. (B) A selection of progesterone-induced signaling pathways required for endometrial stromal cell decidualization during the periimplantation period. Adapted with permission in modified form from ().
